Data on one enzyme class from the literature (BRENDA) (part 1 of 4)
Reaction: n HS- + n quinone

Reaction and mechanism:
- n HS- + n quinone = polysulfide + n quinol (reaction mechanism, overview); Thiocapsa roseopersicina [Duzs 2021]

Natural substrates and products:
- SQR oxidizes sulfide to polysulfide, which spontaneously reacts with glutathione (GSH) to produce glutathione persulfide (GSSH), PDO oxidizes GSSH to sulfite, which spontaneously reacts with polysulfide to produce thiosulfate; Synechococcus sp. PCC 7002 [Liu 2020]
- cyanide, sulfite, or sulfide can act as the sulfane sulfur acceptor in reactions that exhibit pH optima at 8.5, 7.5, or 7.0, respectively, and produce thiocyanate, thiosulfate, or a putative sulfur analogue of hydrogen peroxide, i.e. H2S2, respectively. Sulfite is the physiological acceptor of the sulfur and the reaction is the predominant source of the thiosulfate produced during H2S oxidation by mammalian tissues; Homo sapiens [Jackson 2012]
- HS- + quinone -> polysulfide + quinol; Rattus norvegicus [Ackermann 2014]
- n H2S + n quinone -> polysulfide + n quinol; Exiguobacterium aurantiacum, Alkalihalobacillus clausii, Caldivirga maquilingensis, Caldivirga maquilingensis IC-167, Thiocapsa roseopersicina, Synechococcus sp. PCC 7002, Schizosaccharomyces pombe, Schizosaccharomyces pombe ATCC 24843, Schizosaccharomyces pombe 972 [Mahesh 2020, Mannacharaju 2020, Lencina 2020, Duzs 2021, Liu 2020, Zhang 2021]
- n H2S + n ubiquinone -> polysulfide + n ubiquinol; Cupriavidus pinatubonensis [Gao 2017]
- n Na2S + n ubiquinone -> polysulfide + n ubiquinol; Cupriavidus pinatubonensis [Gao 2017]
- sulfide + coenzyme Q -> sulfane sulfur + reduced coenzyme Q; Homo sapiens [Jackson 2015]
- sulfide + glutathione -> sulfur + reduced glutathione; Homo sapiens [Landry 2017]
- sulfide + quinone -> elemental sulfur + quinol; Acidithiobacillus ferrooxidans [Zhang 2009]
- sulfide + ubiquinone-1 -> sulfur + ubiquinol-1; Homo sapiens [Jackson 2012]

Substrates and products:
- no activity with vitamin K1; Chlorobaculum thiosulfatiphilum [Shahak 1992]
- quinone binding site structure analysis and binding mechanism by CmSQR, overview; Caldivirga maquilingensis, Caldivirga maquilingensis IC-167 [Lencina 2020]
- sulfide-dependent duroquinone-reducing activity of purified wild-type and single cysteine mutant TrSqrF variants, overview; Thiocapsa roseopersicina [Duzs 2021]
- the enzymatic reaction catalyzed by sulfide:quinone oxidoreductase includes the oxidation of sulfide compounds H2S, HS-, and S2- to soluble polysulfide chains or to elemental sulfur in the form of octasulfur rings; Acidithiobacillus ferrooxidans [Cherney 2010]
- 2 sulfide + ubiquinone-1 -> hydrogen disulfide + ubiquinol-1; Homo sapiens [Jackson 2012]
- n Na2S + n decylubiquinone -> polysulfide + n decylubiquinol + 2 Na+; Alkalihalobacillus clausii [Mannacharaju 2020]
- n S2- + n decylubiquinone -> polysulfide + n decylubiquinol (Na2S); Caldivirga maquilingensis, Caldivirga maquilingensis IC-167 [Lencina 2020]
- Na2S + duroquinone -> polysulfide + duroquinol + 2 Na+; Thiocapsa roseopersicina [Duzs 2021]
- sulfide + 2,3-dimethyl-1,4-naphthoquinone -> sulfur + 2,3-dimethyl-1,4-naphthoquinol; Acidianus ambivalens [Brito 2009]
- sulfide + 2-methyl-3-methylthio-1,4-naphthoquinone -> sulfur + 2-methyl-3-methylthio-1,4-naphthoquinol (lowest activity); Chlorobaculum thiosulfatiphilum [Shahak 1992]
- sulfide + caldariellaquinone -> sulfur + caldariellaquinol; Acidianus ambivalens [Brito 2009]
- sulfide + coenzyme Q -> sulfur + reduced coenzyme Q; Homo sapiens [Mishanina 2015]
- sulfide + coenzyme Q1 -> sulfur + reduced coenzyme Q1; Homo sapiens [Landry 2017]
- sulfide + coenzyme Q10 -> sulfur + reduced coenzyme Q10; Homo sapiens [Landry 2017]
- sulfide + cyanide + coenzyme Q -> thiocyanate + reduced coenzyme Q; Homo sapiens [Jackson 2015]
- sulfide + cyanide + ubiquinone-1 -> thiocyanate + ubiquinol-1; Homo sapiens [Jackson 2012]
- sulfide + cysteine + coenzyme Q1 -> cysteine persulfide + reduced coenzyme Q1; Homo sapiens [Libiad 2014]
- sulfide + decylubiquinone + cyanide -> sulfur + decylubiquinol + thiocyanate; Arenicola marina [Theissen 2008]
- sulfide + decylubiquinone + Escherichia coli thioredoxin -> sulfur + decylubiquinol + ? (with Escherichia coli thioredoxin, SQR exhibits one-tenth of the cyanide-dependent activity); Arenicola marina [Theissen 2008]
- sulfide + decylubiquinone + sulfite -> sulfur + decylubiquinol + ? (with sulfite, SQR exhibits one-tenth of the cyanide-dependent activity); Arenicola marina [Theissen 2008]
- sulfide + decylubiquinone -> polysulfide + decylubiquinol; Paracoccus denitrificans, Paracoccus denitrificans GB17, Caldivirga maquilingensis, Caldivirga maquilingensis IC-167 [Schuetz 1998, Lencina 2013]
- sulfide + decylubiquinone -> sulfur + decylubiquinol; Aquifex aeolicus, Rhodobacter capsulatus, Acidianus ambivalens, Rhodobacter capsulatus DSM 155, Acidithiobacillus ferrooxidans, Caldivirga maquilingensis, Caldivirga maquilingensis IC-167, Cupriavidus pinatubonensis, Chlorobaculum tepidum, Sulfurimonas denitrificans, Sulfurimonas denitrificans DSM-1251, Homo sapiens [Nuebel 2000, Griesbeck 2002, Brito 2009, Marcia 2010a, Schuetz 1997, Cherney 2010, Marcia 2009, Lencina 2013, Zhang 2014, Bauzai 2013, Xin 2016, Harb 2015, Shuman 2016, Han 2016, Mishanina 2015]
- sulfide + duroquinone -> sulfur + duroquinol; Allochromatium vinosum, Chlorobaculum thiosulfatiphilum [Reinartz 1998, Shahak 1992]
- sulfide + duroquinone -> sulfur + duroquinol (23% compared to the activity with decylubiquinone); Caldivirga maquilingensis, Caldivirga maquilingensis IC-167 [Lencina 2013]
- sulfide + duroquinone 23 -> sulfur + duroquinol 23 (% compared to the activity with decylubiquinone); Caldivirga maquilingensis [Lencina 2013]
- sulfide + homocysteine + coenzyme Q1 -> homocysteine persulfide + reduced coenzyme Q1; Homo sapiens [Libiad 2014]
- sulfide + menadione -> polysulfide + menadiol (25% compared to the activity with decylubiquinone); Caldivirga maquilingensis [Lencina 2013]
- sulfide + menadione -> sulfur + menadiol; Acidianus ambivalens, Chlorobaculum thiosulfatiphilum [Brito 2009, Shahak 1992]
- sulfide + menadione -> sulfur + menadiol (25% compared to the activity with decylubiquinone); Caldivirga maquilingensis, Caldivirga maquilingensis IC-167 [Lencina 2013]
- sulfide + plastoquinone-1 -> sulfur + plastoquinol-1; Chlorobaculum thiosulfatiphilum, Aphanothece halophytica, Pseudanabaena limnetica [Shahak 1992, Bronstein 2000, Arieli 1994]
- sulfide + plastoquinone-2 -> sulfur + plastoquinol-2 (highest activity); Chlorobaculum thiosulfatiphilum [Shahak 1992]
- sulfide + quinone -> sulfur + quinol; Rhodobacter capsulatus, Rhodobacter capsulatus DSM Z 155, Acidianus ambivalens, Aquifex aeolicus [Schuetz 1999, Marcia 2010b]
- sulfide + reduced glutathione + coenzyme Q1 -> glutathione persulfide + reduced coenzyme Q1; Homo sapiens [Libiad 2014]
- sulfide + sulfide + coenzyme Q -> hydrogen disulfide + reduced coenzyme Q; Homo sapiens [Jackson 2015]
- sulfide + sulfite + coenzyme Q -> thiosulfate + reduced coenzyme Q; Homo sapiens [Jackson 2015]
- sulfide + sulfite + ubiquinone-1 -> thiosulfate + ubiquinol-1; Homo sapiens [Jackson 2012]
- sulfide + ubiquinone -> ? + ubiquinol; Arenicola marina, Geukensia demissa, Schizosaccharomyces pombe, Heteromastus filiformis, Solemya reidi [Theissen 2003]
- sulfide + ubiquinone-1 -> sulfur + ubiquinol-1; Aquifex aeolicus, Chlorobaculum thiosulfatiphilum [Marcia 2010a, Shahak 1992]
- sulfide + ubiquinone-1 -> sulfur + ubiquinol-1 (15% compared to the activity with decylubiquinone); Caldivirga maquilingensis, Caldivirga maquilingensis IC-167 [Lencina 2013]
- sulfide + ubiquinone-2 -> sulfur + ubiquinol-2; Acidithiobacillus ferrooxidans, Acidithiobacillus ferrooxidans NASF-1, Chlorobaculum thiosulfatiphilum [Wakai 2007, Shahak 1992]
- sulfide + ubiquinone-4 -> sulfur + ubiquinol-4; Aquifex aeolicus [Marcia 2010a]
- sulfide + ubiquinone-9 -> sulfur + ubiquinol-9; Aquifex aeolicus [Marcia 2010a]

Cofactors:
- decylubiquinone; Alkalihalobacillus clausii [Mannacharaju 2020]
- FAD; Paracoccus denitrificans, Allochromatium vinosum, Aquifex aeolicus, Acidithiobacillus ferrooxidans, Arenicola marina, Chlorobaculum thiosulfatiphilum, Rhodobacter capsulatus, Aphanothece halophytica, Pseudanabaena limnetica, Geukensia demissa, Schizosaccharomyces pombe, Heteromastus filiformis, Solemya reidi, Acidianus ambivalens, Cupriavidus pinatubonensis, Chlorobaculum tepidum, Homo sapiens [Schuetz 1998, Reinartz 1998, Nuebel 2000, Wakai 2007, Theissen 2008, Shahak 1992, Schuetz 1999, Bronstein 2000, Arieli 1994, Schuetz 1997, Theissen 2003, Marcia 2010b, Zhang 2014, Bauzai 2013, Xin 2016, Shuman 2016, Mishanina 2015, Landry 2017]
- FAD (FAD is not covalently bound to the protein. Activity is not increased by the addition of FAD (0.020 mM) to the assay buffer); Caldivirga maquilingensis [Lencina 2013]
- FAD (covalently bound); Acidianus ambivalens [Brito 2009]
- FAD (is not covalently bound to the protein, the cofactor is in an apolar environment, one equivalent of FAD per sulfide:quinone xidoreductase polypeptide); Caldivirga maquilingensis [Lencina 2013]
- FAD (nonconvalently bound); Acidithiobacillus ferrooxidans [Zhang 2009]
- FAD (noncovalently bound); Acidithiobacillus ferrooxidans [Cherney 2010]
- FAD (one FAD molecule per protein monomer); Aquifex aeolicus [Marcia 2010a]
- FAD (protein contains noncovalently bound FAD); Homo sapiens [Jackson 2012]
- FAD (required); Thiocapsa roseopersicina [Duzs 2021]
- FAD (residues Gly12, Gly16, Ala77, and Pro44 are determined to be important for flavin binding, binding structure analysis, overview); Caldivirga maquilingensis [Lencina 2020]
- FAD (the enzyme contains 0.82 mol FAD per mol protein); Homo sapiens [Jackson 2015]
- FAD (the enzyme harbors one noncovalently bound FAD cofactor per monomer); Aquifex aeolicus [Marcia 2009]
- FAD (the only cofactor, noncovalently bound); Rhodobacter capsulatus [Griesbeck 2002]
- quinone; Alkalihalobacillus clausii [Mannacharaju 2020]

Activators (+):
- cyanide (4.5fold increase in the rate of H2S oxidation in the presence of 1 mM cyanide); Homo sapiens [Jackson 2015]
- cyanide (SQR isolated from yeast mitochondria reduces decyl-ubiquinone after the addition of sulfide only in the presence of cyanide); Arenicola marina [Theissen 2008]
- Rhodanese (speeds up the reaction of polysulfide with glutathione (GSH) to produce glutathione persulfide (GSSH)); Cupriavidus pinatubonensis [Gao 2017]
- sulfite (13.6fold increase in the rate of H2S oxidation in the presence of 0.6 mM sulfite); Homo sapiens [Jackson 2015]

Inhibitors (-):
- SQR is insensitive to cyanide; Paracoccus denitrificans [Schuetz 1998]
- detailed structure-function analysis of the type VI SQR enzyme which enables the proposal of a distinct mechanism of sulfide oxidation for this class. For catalysis of sulfide oxidation, all SQRs require FAD cofactor and a redox-active centre in the active site, usually formed between conserved essential cysteines. SQRs of different types have variation in the number and position of cysteines, highlighting the potential for diverse catalytic mechanisms. The photosynthetic purple sulfur bacterium, Thiocapsa roseopersicina contains a type VI SQR enzyme (TrSqrF) having unusual catalytic parameters and four cysteines likely involved in the catalysis. TrSqrF homology structure modeling, the A chains of three structures of SqrE and SqrA enzymes of Acidianus ambivalens and Aquifex aeolicus, respectively, are selected for model building (PDB IDs 3H8L, 3HYW and 3HYV). The TrSqrF has four cysteines in the primary sequence: Cys332 is ubiquitous, while Cys121 is identified in type I, IV, V and VI SQRs and they correspond to the highly conserved Cys347 and Cys124 of Aquifex aeolicus SQR, respectively. There is no matching residue to the Cys156 of Aquifex aeolicus enzyme in the Thiocapsa roseopersicina and all other type VI SQR proteins. The Cys272 is a unique, characteristic conserved cysteine of the type VI SQRs. Based on the available SQR structures, the corresponding amino acids of this cysteine in type I and type V SQR proteins are localized in a surface loop. The TrSqrF also contains a cysteine residue (Cys49) which is not conserved within any SQR type; Thiocapsa roseopersicina [Duzs 2021]
- insensitive to 3-(3'-4'-dichlorophenyl)-1,1-dimethylurea and 2-iodo-6-isopropyl-3-methyl-2',4,4'-trinitrodiphenyl ether; Pseudanabaena limnetica [Arieli 1994]
- insensitive towards cyanide; Aquifex aeolicus [Nuebel 2000]
- insentitive towards nonylhydroxyquinoline-N-oxide; Allochromatium vinosum [Reinartz 1998]
- not inhibited by 5n-undecyl-6-hydroxy-4,7-dioxobenzothiazole, 2-iodo-6-isopropyl-3-methyl-2'-4,4'-trinitrodiphenyl ether, and 3-(3',4'-dichlorophenyl)-1,1-dimelhylurea; Chlorobaculum thiosulfatiphilum [Shahak 1992]
- 2-heptylquinolin-4-ol 1-oxide; Allochromatium vinosum, Aquifex aeolicus [Reinartz 1998, Nuebel 2000]
- 2-n-heptyl-4-hydroxy-quinone-N-oxide; Acidithiobacillus ferrooxidans [Wakai 2007]
- 2-n-nonyl-4-hydroxyquinoline-N-oxide; Aquifex aeolicus, Chlorobaculum thiosulfatiphilum [Nuebel 2000, Shahak 1992]
- 2n-nonyl-4-hydroxyquinoline-N-oxide (complete inhibition at 0.001 mM); Aphanothece halophytica, Pseudanabaena limnetica [Bronstein 2000]
- Antimycin (competitive); Aquifex aeolicus [Marcia 2010a]
- antimycin A; Paracoccus denitrificans, Aquifex aeolicus, Acidithiobacillus ferrooxidans, Chlorobaculum thiosulfatiphilum [Schuetz 1998, Nuebel 2000, Wakai 2007, Shahak 1992]
- antimycin A (at 0.01 mM antimycin, residual sulfide:quinone oxidoreductase activity amounts to 53.4%); Allochromatium vinosum [Reinartz 1998]
- antimycin A (competitive inhibition); Arenicola marina [Theissen 2008]
- aurachin C; Paracoccus denitrificans, Aquifex aeolicus, Chlorobaculum thiosulfatiphilum, Pseudanabaena limnetica [Schuetz 1998, Nuebel 2000, Shahak 1992, Arieli 1994]
- aurachin C (250 nM, complete inhibition); Caldivirga maquilingensis [Lencina 2013]
- aurachin D; Chlorobaculum thiosulfatiphilum [Shahak 1992]
- cyanide; Acidianus ambivalens, Acidithiobacillus ferrooxidans, Chlorobaculum thiosulfatiphilum, Pseudanabaena limnetica [Brito 2009, Wakai 2007, Shahak 1992, Arieli 1994]
- cyanide (substrate inhibition); Arenicola marina [Theissen 2008]
- cyanide (weak inhibitory effect); Allochromatium vinosum [Reinartz 1998]
- HQNO (a quinone competitive inhibitor); Acidianus ambivalens [Brito 2009]
- iodoacetamide (0.3 mM, complete inhibition); Caldivirga maquilingensis [Lencina 2013]
- iodoacetamide (can irreversibly inactivate TrSqrF but only if substrates are present and the enzyme is actively catalyzing its reaction. When the enzyme is inhibited by iodoacetamide, the FAD cofactor is released. The inhibition studies support a mechanism that entails opening and reforming of the heterodisulfide bridge during the catalytic cycle of TrSqrF); Thiocapsa roseopersicina [Duzs 2021]
- Myxothiazol; Paracoccus denitrificans, Allochromatium vinosum, Acidithiobacillus ferrooxidans, Chlorobaculum thiosulfatiphilum [Schuetz 1998, Reinartz 1998, Wakai 2007, Shahak 1992]
- myxothiazole; Aquifex aeolicus [Nuebel 2000]
- n-nonyl-4-hydroxyquinoline-N-oxide; Pseudanabaena limnetica [Arieli 1994]
- NaHS (the growth of the DELTAsqr mutant is fully inhibited while the wild-type and the complementation strain are partly inhibited after treatment with 4-5 mM NaHS); Synechococcus sp. PCC 7002 [Liu 2020]
- Stigmatellin; Paracoccus denitrificans, Aquifex aeolicus [Schuetz 1998, Nuebel 2000]
- Stigmatellin (most potent inhibitor); Chlorobaculum thiosulfatiphilum [Shahak 1992]

Ki:
- 0.7 mM for cyanide (20 mM Tris-HCl, pH 8.0, at 22°C); Arenicola marina [Theissen 2008]

IC50:
- 0.000005 mM for Stigmatellin (in 20 mM Tris-HCl, pH 7.8, at 24°C); Chlorobaculum thiosulfatiphilum [Shahak 1992]
- 0.000012 mM for aurachin C (in 20 mM Tris-HCl, pH 7.8, at 24°C); Chlorobaculum thiosulfatiphilum [Shahak 1992]
- 0.000014 mM for aurachin C (in 50 mM Bis-Tris (pH 7.0), at 20°C); Aquifex aeolicus [Nuebel 2000]
- 0.000038 mM for aurachin D (in 20 mM Tris-HCl, pH 7.8, at 24°C); Chlorobaculum thiosulfatiphilum [Shahak 1992]
- 0.000049 mM for aurachin C (in 10 mM HEPES, pH 7.4, 10 mM MgCl, 10 mM KCl, at 22°C); Pseudanabaena limnetica [Arieli 1994]
- 0.00014 mM for n-nonyl-4-hydroxyquinoline-N-oxide (in 10 mM HEPES, pH 7.4, 10 mM MgCl, 10 mM KCl, at 22°C); Pseudanabaena limnetica [Arieli 1994]
- 0.0005 mM for 2-heptylquinolin-4-ol 1-oxide (in 50 mM Tris-HCl (pH 7.5), temperature not specified in the publication); Allochromatium vinosum [Reinartz 1998]
- 0.00076 mM for 2-n-nonyl-4-hydroxyquinoline-N-oxide (in 20 mM Tris-HCl, pH 7.8, at 24°C); Chlorobaculum thiosulfatiphilum [Shahak 1992]
- 0.00096 mM for antimycin A (in 20 mM Tris-HCl, pH 7.8, at 24°C); Chlorobaculum thiosulfatiphilum [Shahak 1992]
- 0.004 mM for Myxothiazol (in 50 mM Tris-HCl (pH 7.5), temperature not specified in the publication); Allochromatium vinosum [Reinartz 1998]
- 0.006 mM for 2-n-nonyl-4-hydroxyquinoline-N-oxide (in 50 mM Bis-Tris (pH 7.0), at 20°C); Aquifex aeolicus [Nuebel 2000]
- 0.006 mM for Myxothiazol (in 20 mM Tris-HCl, pH 7.8, at 24°C); Chlorobaculum thiosulfatiphilum [Shahak 1992]
- 0.01 mM for antimycin A (in 50 mM Bis-Tris (pH 7.0), at 20°C); Aquifex aeolicus [Nuebel 2000]
- 0.01 mM for cyanide (in 20 mM Tris-HCl, pH 7.8, at 24°C); Chlorobaculum thiosulfatiphilum [Shahak 1992]
- 0.012 mM for 2-heptylquinolin-4-ol 1-oxide (in 50 mM Bis-Tris (pH 7.0), at 20°C); Aquifex aeolicus [Nuebel 2000]
- 0.015 mM for Antimycin (in 50 mM Tris-HCl, pH 7.4, 40°C); Aquifex aeolicus [Marcia 2010a]
- 0.015 mM for antimycin A (in 50 mM Bis-Tris (pH 6.5), temperature not specified in the publication); Paracoccus denitrificans [Schuetz 1998]
- 0.015 mM for iodoacetamide (recombinant mutant C332A, pH 8.0, 25°C); Thiocapsa roseopersicina [Duzs 2021]
- 0.02 mM for Stigmatellin (in 50 mM Bis-Tris (pH 6.5), temperature not specified in the publication); Paracoccus denitrificans [Schuetz 1998]
- 0.02 mM for Stigmatellin (in 50 mM Bis-Tris (pH 7.0), at 20°C); Aquifex aeolicus [Nuebel 2000]
- 0.022 mM for Myxothiazol (in 50 mM Bis-Tris (pH 6.5), temperature not specified in the publication); Paracoccus denitrificans [Schuetz 1998]
- 0.028 mM for aurachin C (in 50 mM Bis-Tris (pH 6.5), temperature not specified in the publication); Paracoccus denitrificans [Schuetz 1998]
- 0.039 mM for Myxothiazol (at pH 7.0, temperature not specified in the publication); Acidithiobacillus ferrooxidans [Wakai 2007]
- 0.043 mM for myxothiazole (in 50 mM Bis-Tris (pH 7.0), at 20°C); Aquifex aeolicus [Nuebel 2000]
- 0.05 mM for 2-n-heptyl-4-hydroxy-quinone-N-oxide (at pH 7.0, temperature not specified in the publication); Acidithiobacillus ferrooxidans [Wakai 2007]
- 0.086 mM for iodoacetamide (recombinant mutant C272A, pH 8.0, 25°C); Thiocapsa roseopersicina [Duzs 2021]
- 0.131 mM for iodoacetamide (recombinant mutant C49A, pH 8.0, 25°C); Thiocapsa roseopersicina [Duzs 2021]
- 0.134 mM for iodoacetamide (recombinant wild-type enzyme, pH 8.0, 25°C); Thiocapsa roseopersicina [Duzs 2021]
- 0.22 mM for antimycin A (at pH 7.0, temperature not specified in the publication); Acidithiobacillus ferrooxidans [Wakai 2007]
- 0.5 mM for cyanide (in 50 mM Tris-HCl (pH 7.5), temperature not specified in the publication); Allochromatium vinosum [Reinartz 1998]
- 0.54 mM for cyanide (at pH 7.0, temperature not specified in the publication); Acidithiobacillus ferrooxidans [Wakai 2007]

Enzyme: EC 1.8.5.4: sulfide:quinone reductase.
Synonyms: SQR, Sqrdl, sulfide-quinone reductase, sulfide:decylubiquinone oxidoreductase, sulfide:quinone oxidoreductase
MetaCyc pathways: sulfide oxidation I (to sulfur globules); sulfide oxidation III (to sulfite)
Protein:
- Acidithiobacillus ferrooxidans, Paracoccus denitrificans, Paracoccus denitrificans GB17, Allochromatium vinosum, Aquifex aeolicus, Rhodobacter capsulatus, Acidianus ambivalens, Acidithiobacillus ferrooxidans NASF-1, Arenicola marina, Chlorobaculum thiosulfatiphilum, Pseudanabaena limnetica, Geukensia demissa, Heteromastus filiformis, Solemya reidi, Mus musculus, Urechis unicinctus, Caldivirga maquilingensis, Caldivirga maquilingensis IC-167, Homo sapiens, Rattus norvegicus, Cupriavidus pinatubonensis, Sulfurimonas denitrificans, Sulfurimonas denitrificans DSM-1251, Exiguobacterium aurantiacum, Alkalihalobacillus clausii [Zhang 2009, Schuetz 1998, Reinartz 1998, Nuebel 2000, Griesbeck 2002, Brito 2009, Wakai 2007, Theissen 2008, Shahak 1992, Bronstein 2000, Arieli 1994, Theissen 2003, Marcia 2010b, Linden 2012, Ma 2012, Lencina 2013, Libiad 2014, Ackermann 2014, Xin 2016, Harb 2015, Han 2016, Mahesh 2020, Mannacharaju 2020, Lencina 2020]
- A0A1Z2RRG1 (SqrF); Thiocapsa roseopersicina [Duzs 2021]
- AFE_1792 (B7JBP8); Acidithiobacillus ferrooxidans, Acidithiobacillus ferrooxidans DSM 14882 [Cherney 2010, Cherney 2012, Zhang 2014, Bauzai 2013]
- B1XRD0; Synechococcus sp. PCC 7002 [Liu 2020]
- CT1087 (Q8KDG3); Chlorobaculum tepidum [Shuman 2016]
- hmt2 (O94284); Schizosaccharomyces pombe, Schizosaccharomyces pombe 972, Schizosaccharomyces pombe ATCC 24843 [Theissen 2003, Zhang 2021]
- Q46V88; Cupriavidus pinatubonensis [Gao 2017]
- Q8KQ39; Thiobacillus denitrificans [Chen 2017]
- Q9KI50; Aphanothece halophytica [Bronstein 2000]
- Sqor (B0BMT9); Rattus norvegicus [Ackermann 2011]
- SQOR (Q9Y6N5); Homo sapiens [Jackson 2012, Mishanina 2015, Landry 2017, Jackson 2015]
- sqr (O67931); Aquifex aeolicus [Marcia 2010a, Marcia 2009, Marcia 2010b]
- sqr (Q52722); Rhodobacter capsulatus, Rhodobacter capsulatus DSM Z 155, Rhodobacter capsulatus DSM 155 [Schuetz 1999, Schuetz 1997]

References:
[Zhang 2009] Zhang, Y.; Cherney, M.M.; Solomonson, M.; Liu, J.; James, M.N.; Weiner, J.H. Preliminary X-ray crystallographic analysis of sulfide:quinone oxidoreductase from Acidithiobacillus ferrooxidans (2009), Acta Crystallogr. Sect. F, F65, 839-842.
[Schuetz 1998] Schuetz, M.; Klughammer, C.; Griesbeck, C.; Quentmeier, A.; Friedrich, C.G.; Hauska, G. Sulfide-quinone reductase activity in membranes of the chemotrophic bacterium Paracoccus denitrificans GB17 (1998), Arch. Microbiol., 170, 353-360.
[Reinartz 1998] Reinartz, M.; Tschape, J.; Bruser, T.; Truper, H.G.; Dahl, C. Sulfide oxidation in the phototrophic sulfur bacterium Chromatium vinosum (1998), Arch. Microbiol., 170, 59-68.
[Nuebel 2000] Nuebel, T.; Klughammer, C.; Huber, R.; Hauska, G.; Schuetz, M. Sulfide:quinone oxidoreductase in membranes of the hyperthermophilic bacterium Aquifex aeolicus (VF5) (2000), Arch. Microbiol., 173, 233-244.
[Griesbeck 2002] Griesbeck, C.; Schuetz, M.; Schoedl, T.; Bathe, S.; Nausch, L.; Mederer, N.; Vielreicher, M.; Hauska, G. Mechanism of sulfide-quinone reductase investigated using site-directed mutagenesis and sulfur analysis (2002), Biochemistry, 41, 11552-11565.
[Brito 2009] Brito, J.A.; Sousa, F.L.; Stelter, M.; Bandeiras, T.M.; Vonrhein, C.; Teixeira, M.; Pereira, M.M.; Archer, M. Structural and functional insights into sulfide:quinone oxidoreductase (2009), Biochemistry, 48, 5613-5622.
[Marcia 2010a] Marcia, M.; Langer, J.D.; Parcej, D.; Vogel, V.; Peng, G.; Michel, H. Characterizing a monotopic membrane enzyme. Biochemical, enzymatic and crystallization studies on Aquifex aeolicus sulfide:quinone oxidoreductase (2010), Biochim. Biophys. Acta, 1798, 2114-2123.
[Wakai 2007] Wakai, S.; Tsujita, M.; Kikumoto, M.; Manchur, M.A.; Kanao, T.; Kamimura, K. Purification and characterization of sulfide:quinone oxidoreductase from an acidophilic iron-oxidizing bacterium, Acidithiobacillus ferrooxidans (2007), Biosci. Biotechnol. Biochem., 71, 2735-2742.
[Theissen 2008] Theissen, U.; Martin, W. Sulfide:quinone oxidoreductase (SOR) from the lugworm Arenicola marina shows cyanide- and thioredoxin-dependent activity (2008), FEBS J., 275, 1131-1139.
[Shahak 1992] Shahak, Y.; Arieli, B.; Padan, E.; Hauska, G. Sulfide quinone reductase (SQR) activity in Chlorobium (1992), FEBS Lett., 299, 127-130.
[Schuetz 1999] Schuetz, M.; Maldener, I.; Griesbeck, C.; Hauska, G. Sulfide-quinone reductase from Rhodobacter capsulatus: requirement for growth, periplasmic localization, and extension of gene sequence analysis (1999), J. Bacteriol., 181, 6516-6523.
[Bronstein 2000] Bronstein, M.; Schuetz, M.; Hauska, G.; Padan, E.; Shahak, Y. Cyanobacterial sulfide-quinone reductase: cloning and heterologous expression (2000), J. Bacteriol., 182, 3336-3344.
[Arieli 1994] Arieli, B.; Shahak, Y.; Taglicht, D.; Hauska, G.; Padan, E. Purification and characterization of sulfide-quinone reductase, a novel enzyme driving anoxygenic photosynthesis in Oscillatoria limnetica (1994), J. Biol. Chem., 269, 5705-5711.
[Schuetz 1997] Schuetz, M.; Shahak, Y.; Padan, E.; Hauska, G. Sulfide-quinone reductase from Rhodobacter capsulatus. Purification, cloning, and expression (1997), J. Biol. Chem., 272, 9890-9894.
[Cherney 2010] Cherney, M.M.; Zhang, Y.; Solomonson, M.; Weiner, J.H.; James, M.N. Crystal structure of sulfide:quinone oxidoreductase from Acidithiobacillus ferrooxidans: insights into sulfidotrophic respiration and detoxification (2010), J. Mol. Biol., 398, 292-305.
[Theissen 2003] Theissen, U.; Hoffmeister, M.; Grieshaber, M.; Martin, W. Single eubacterial origin of eukaryotic sulfide:quinone oxidoreductase, a mitochondrial enzyme conserved from the early evolution of eukaryotes during anoxic and sulfidic times (2003), Mol. Biol. Evol., 20, 1564-1574.
[Marcia 2009] Marcia, M.; Ermler, U.; Peng, G.; Michel, H. The structure of Aquifex aeolicus sulfide:quinone oxidoreductase, a basis to understand sulfide detoxification and respiration (2009), Proc. Natl. Acad. Sci. USA, 106, 9625-9630.
[Marcia 2010b] Marcia, M.; Ermler, U.; Peng, G.; Michel, H. A new structure-based classification of sulfide:quinone oxidoreductases (2010), Proteins, 78, 1073-1083.
[Jackson 2012] Jackson, M.; Melideo, S.; Jorns, M. Human sulfide:Quinone oxidoreductase catalyzes the first step in hydrogen sulfide metabolism and produces a sulfane sulfur metabolite (2012), Biochemistry, 51, 6804-6815.
[Linden 2012] Linden, D.; Furne, J.; Stoltz, G.; Abdel-Rehim, M.; Levitt, M.; Szurszewski, J. Sulphide quinone reductase contributes to hydrogen sulphide metabolism in murine peripheral tissues but not in the CNS (2012), Br. J. Pharmacol., 165, 2178-2190.
[Cherney 2012] Cherney, M.; Zhang, Y.; James, M.; Weiner, J. Structure-activity characterization of sulfide:quinone oxidoreductase variants (2012), J. Struct. Biol., 178, 319-328.
[Ma 2012] Ma, Y.; Zhang, Z.; Shao, M.; Kang, K.; Shi, X.; Dong, Y.; Li, J. Response of sulfide: quinone oxidoreductase to sulfide exposure in the echiuran worm Urechis unicinctus (2012), Mar. Biotechnol., 14, 245-251.
[Ackermann 2011] Ackermann, M.; Kubitza, M.; Maier, K.; Brawanski, A.; Hauska, G.; Pina, A.L. The vertebrate homolog of sulfide-quinone reductase is expressed in mitochondria of neuronal tissues (2011), Neuroscience, 199, 1-12.
[Lencina 2013] Lencina, A.M.; Ding, Z.; Schurig-Briccio, L.A.; Gennis, R.B. Characterization of the type III sulfide:quinone oxidoreductase from Caldivirga maquilingensis and its membrane binding (2013), Biochim. Biophys. Acta, 1827, 266-275.
[Libiad 2014] Libiad, M.; Yadav, P.; Vitvitsky, V.; Martinov, M.; Banerjee, R. Organization of the human mitochondrial hydrogen sulfide oxidation pathway (2014), J. Biol. Chem., 289, 30901-30910.
[Zhang 2014] Zhang, Y.; Weiner, J. Characterization of the kinetics and electron paramagnetic resonance spectroscopic properties of Acidithiobacillus ferrooxidans sulfide quinone oxidoreductase (SQR) (2014), Arch. Biochem. Biophys., 564, 110-119 .
[Ackermann 2014] Ackermann, M.; Kubitza, M.; Hauska, G.; Pina, A.L. The vertebrate homologue of sulfide-quinone reductase in mammalian mitochondria (2014), Cell Tissue Res., 358, 779-792 .
[Bauzai 2013] Bauzai, A.; Quinonero, D.; Deya, P.; Frontera, A. On the importance of anion-pi interactions in the mechanism of sulfide quinone oxidoreductase (2013), Chem. Asian J., 8, 2708-2713 .
[Xin 2016] Xin, Y.; Liu, H.; Cui, F.; Liu, H.; Xun, L. Recombinant Escherichia coli with sulfide quinone oxidoreductase and persulfide dioxygenase rapidly oxidises sulfide to sulfite and thiosulfate via a new pathway (2016), Environ. Microbiol., 18, 5123-5136 .
[Harb 2015] Harb, F.; Prunetti, L.; Giudici-Orticoni, M.T.; Guiral, M.; Tinland, B. Insertion and self-diffusion of a monotopic protein, the Aquifex aeolicus sulfide quinone reductase, in supported lipid bilayers (2015), Eur. Phys. J. E Soft Matter, 38, 110 .
[Shuman 2016] Shuman, K.; Hanson, T. A sulfide quinone oxidoreductase from Chlorobaculum tepidum displays unusual kinetic properties (2016), FEMS Microbiol. Lett., 363, 1-8 .
[Han 2016] Han, Y.; Perner, M. Sulfide consumption in Sulfurimonas denitrificans and heterologous expression of its three sulfide-quinone reductase homologs (2016), J. Bacteriol., 198, 1260-1267 .
[Mishanina 2015] Mishanina, T.; Yadav, P.; Ballou, D.; Banerjee, R. Transient kinetic analysis of hydrogen sulfide oxidation catalyzed by human sulfide quinone oxidoreductase (2015), J. Biol. Chem., 290, 25072-25080 .
[Landry 2017] Landry, A.; Ballou, D.; Banerjee, R. H2S oxidation by nanodisc-embedded human sulfide quinone oxidoreductase (2017), J. Biol. Chem., 292, 11641-11649 .
[Jackson 2015] Jackson, M.R.; Melideo, S.L.; Jorns, M.S. Role of human sulfide quinone oxidoreductase in H2S metabolism (2015), Methods Enzymol., 554, 255-270 .
[Gao 2017] Gao, R.; Liu, H.; Xun, L. Cytoplasmic localization of sulfide quinone oxidoreductase and persulfide dioxygenase of Cupriavidus pinatubonensis JMP134 (2017), Appl. Environ. Microbiol., 83, e01820-17 .
[Mahesh 2020] Mahesh, M.; Swarnalatha, S.; Gnanamani, A.; Sekaran, G. Preparation and characterization of sulfide quinone oxidoreductase immobilized carbon matrix for the treatment of sulphide rich post-tanning wastewater (2020), Biocatal. Agricult. Biotechnol., 23, 101457 .
[Mannacharaju 2020] Mannacharaju, M.; Chittybabu, S.; Sheikh John, S.; Somasundaram, S.; Ganesan, S. Bio catalytic oxidation of sulphide laden wastewater from leather industry using sulfide Quinone oxidoreductase immobilized bio reactor (2020), Biocatal. Biotransform., 38, 123-137 .
[Lencina 2020] Lencina, A.M.; Gennis, R.B.; Schurig-Briccio, L.A. The oligomeric state of the Caldivirga maquilingensis type III sulfide quinone oxidoreductase is required for membrane binding (2020), Biochim. Biophys. Acta, 1861, 148132 .
[Duzs 2021] Duzs, A.; Miklovics, N.; Paragi, G.; Rakhely, G.; Toth, A. Insights into the catalytic mechanism of type VI sulfide quinone oxidoreductases (2021), Biochim. Biophys. Acta, 1862, 148337 .
[Liu 2020] Liu, D.; Zhang, J.; Lue, C.; Xia, Y.; Liu, H.; Jiao, N.; Xun, L.; Liu, J. Synechococcus sp. strain PCC 7002 uses sulfide quinone oxidoreductase to detoxify exogenous sulfide and to convert endogenous sulfide to cellular sulfane sulfur (2020), mBio, 11, e03420-19 .
[Chen 2017] Chen, X.; Meng, Z.; Luo, Y.; Rong, X.; Li, S. Structure and activity of sulfide quinone oxidoreductase and its mutants from Thiobacillus denitrificans ATCC 25259 (2017), Mod. Food Sci. Technol., 33, 46-55 .
[Zhang 2021] Zhang, X.; Xin, Y.; Chen, Z.; Xia, Y.; Xun, L.; Liu, H. Sulfide-quinone oxidoreductase is required for cysteine synthesis and indispensable to mitochondrial health (2021), Redox Biol., 47, 102169 .